Organisms with evidence: Arabidopsis thaliana, Arabidopsis thaliana, Phaseolus lunatus
Source: PlantCyc 17.0

Reactions in order:
1. geranylgeranyl pyrophosphate + H2O => (6E,10E)-geranyllinalool + pyrophosphate (EC 4.2.3.144)
   enzyme: geranyllinalool synthase [Setaria italica], encoded by Seita.1G108500, Seita.1G108600
   enzyme: (E,E)-geranyllinalool synthase [Arabidopsis thaliana], encoded by AT1G61120; evidence: PMID 18398052. Note: (E,E)-geranyllinalool is a precursor to the volatile compound 4,8,12-trimethyl-1,3,7,11-tridecatetraene (4,8,12-trimethyltrideca-1,3,7,11-tetraene). TMTT is released by many plants in response to herbivory and may help to attract predators to combat the herbivores. The transcript levels for this enzyme are increased in response to a herbivore challenge or a fungal elicitor. Jasmonate seems to be required for proper GES transcriptional responses, while ethylene and SA signaling do not appear to be involved. In vitro, this diterpene synthase catalyzes the formation of geranyllinalool, and shows no activity with GPP or FPP. It has its highest activity with 10 mM Mg 2+.
2. (6E,10E)-geranyllinalool + a reduced [NADPH-hemoprotein reductase] + dioxygen => (3E,7E)-4,8,12-trimethyltrideca-1,3,7,11-tetraene + but-3-en-2-one + an oxidized [NADPH-hemoprotein reductase] + H2O (EC 1.14.14.58)
   enzyme: TMTT synthase [Arabidopsis thaliana], encoded by CYP82G1 (AT3G25180); evidence: PMID 21088219, 11710601. Note: CYP82G1 is a member of the cytochrome p450 monooxygenase family of enzymes that appears to play an important role in volatile homoterpene production in Arabidopsis thaliana col, and more specifically, catalyzes the final step in the production of 4,8,12-trimethyl-1,3,7,11-tridecatetraene (TMTT) and (3E)-4,8-dimethylnona-1,3,7-triene (DMNT). The exact mechanism of enzyme action is still being investigated. It is possible that CYP82G1 may promote the direct transformation of (E,E)-geranyllinalool and (3R,6E)-nerolidol to TMTT and DMNT, respectively, with the concomittant release of but-1-en-3-one. But it is also possible that a two-step conversion occurs that includes the formation of intermediate compounds C18 (E,E)-farnesylacetone (from TMTT) and C13 (E)-geranylacetone (from DMNT). CYP82G1 appears to be relatively specific for these two substrates because enzyme assays performed in yeast with several different structural isomers and related compounds, such as (3R)-linalool did not lead to product formation. Both TMTT and DMNT have been implicated in plant defense and plant communication in a number of other species. Arabidopsis makes no, or only marginal levels of, DMNT in planta likely due to the apparent absence of a nerolidol synthase enzyme (see DMNT biosynthesis). However, TMTT is produced by Arabidopsis, particularly in some biotic stress situations. For example, leaf damage by the specialist herbivore pest Pieris rapae can lead to TMTT production which then attracts the parasitoid wasp Cotesia rubecula that feeds on P. rapae larvae to reduce the damage they inflict. This is consistent with the observation that CYP82G1 transcript levels are increased in inflorescences and leaves following insect feeding. In addition, there is evidence that transcript levels for CYP82G1 are elevated in response to a fungal elicitor and infection with Pseudomonas syringae pv. tomato str. DC3000. Several lines of evidence suggest that multiple layers of regulation contribute to the control of CYP82G1 and the biosynthesis of TMTT. For example, CYP82G1 has a high transcription coexpression coefficient with the upstream enzyme in the pathway, GES, CYP82G1 transcripts may be stabilized by elicitor treatment, and TMTT production depends, in an unknown way, on the jasmonate-signalling associated F-box protein COI1.

Genes (4): Seita.1G108500, Seita.1G108600, AT1G61120, CYP82G1

The pathway described above is: (E,E)-4,8,12-trimethyltrideca-1,3,7,11-tetraene biosynthesis

Identifier: PWY-6668
Pathway class: Terpenoid Biosynthesis
Expected taxonomic range: Streptophyta
References: PMID 19324699, 18398052, 10952311, 21088219, 16786318, 11710601

Summary:
General Background 4,8,12-trimethyl-1,3,7,11-tridecatetraene (TMTT) is a volatile homoterpene implicated in attracting pollinators or defending against heribivores in many plant species including Phaseolus lunatus (lima bean), Arabidopsis thaliana col, and Solanum lycopersicum (tomato) [PMID 18842097, 21088219, 10952311, 16786318, 11710601]. In some cases, this volatile compound can participate in tritrophic interactions. For example, in Arabidopsis thaliana col leaf damage by the specialist herbivore pest Pieris rapae can lead to TMTT production which then attracts the parasitoid wasp Cotesia rubecula to feed on P. rapae larvae and to reduce herbivore-induced damage [PMID 11710601]. About This Pathway The GGPP isoprenoid precursor to this pathway is first acted on by a terpene synthase to form (E,E)-geranyllinalool. TMTT is synthesized next through the activity of a cytochrome p450 monooxygenase, but, the exact mechanism of enzyme action is still being investigated. For instance, it is possible that CYP82G1, a p450 enzyme from Arabidopsis, may promote the direct transformation of (E,E)-geranyllinalool to TMTT with the concomittant release of but-1-en-3-one as depicted in this pathway diagram. However, this reaction is labeled a "hypothetical" because the formation of but-1-en-3-one has not been detected in yeast overexpressing CYP82G1. It is also possible that a two-step conversion may occur that includes the formation of intermediate C-18 compound (E,E)-farnesylacetone, but this intermediate has also not been observed in yeast studies using CYP82G1 nor did it act as a good substrate for that enzyme [PMID 21088219]. However, (E,E)-farnesylacetone has been detected to exist in numerous plant species such as Commiphora parvifolia and Salvia hierosolymitana [PMID 20335939, 19935471]. Several researchers have examined this (E,E)-geranyllinalool to TMTT chemical conversion in different plants (see refs in [PMID 21088219]), but further work will be required to clarify the exact manner in which the final step of this pathway is executed. Several lines of evidence suggest that multiple layers of regulation contribute to the control of CYP82G1 and the biosynthesis of TMTT. For example, GES and CYP82G1 both have increased transcript levels in response to treatment with a fungal peptide elicitor [PMID 21088219]. Also, interestingly, mutants that lack CYP82G1 fail to make TMTT but do not accumulate its precursor (E,E)-geranyllinalool suggesting that some sort of feedback inhibition may control the flux into this pathway [PMID 21088219]. In addition, TMTT production depends, in an unknown way, on the jasmonate-signalling associated F-box protein COI1 [PMID 21088219].
